Metabolism Characteristics of Lactic Acid Bacteria and the Expanding Applications in Food Industry
Metabolism Characteristics of Lactic Acid Bacteria and the Expanding Applications in Food Industry. Yaqi Wang, et al. Front Bioeng Biotechnol. 2021;9:612285. PMC8149962, F3

Pathways of sugar metabolism and exopolysaccharides (EPS) biosynthesis in Streptococcus thermophilus (). In Streptococcus thermophilus, exopolysaccharides is synthesized through a series of complex intracellular enzyme interactions. It is exported to the extracellular environment in the form of macromolecules through a special lipid carrier. The biosynthetic pathway of exopolysaccharides includes sugar entry into the cytoplasm, sugar-1-phosphate synthesis, polysaccharide synthesis and exopolysaccharides export. 1: fructokinase; 2: UDP-galactose-4-epimerase; 3: galactokinase; 4: galactose-1-phosphate uridylyltransferase; 5: UDP-glucose pyrophosphorylase; 6: glucokinase; 7: N-acetylglucosamine-1-phosphate uridyltransferase; 8: glucosamine-6-phosphate deaminase; 9: glucose-6-phosphate isomerase; 10: glucosamine-1-phosphate N-acetyltransferase; 11: β-glalactosidase; 12: mannose-6 phosphate isomerase; 13: α-phosphoglucomutase; 14: phosphoglucosamine mutase; 15: phosphomutase; 16: sucrose-6-phosphate hydrolase; 17: dTDP-glucose pyrophosphorylase; 18: UDP-glucose 6-dehydrogenase.
